MNXR205951: reaction in the MetaNetX namespace

Reaction: NADH + 3-methylbutanoate + CO2 + H(+) = 4-methyl-2-oxopentanoate + NAD(+) + H2O
Mass and charge balanced.
Compounds:
- NADH (MNXM10; chebi:57945), C21H27N7O14P2, charge -2, SMILES NC(=O)C1=CN([C@@H]2O[C@H](COP(=O)([O-])OP(=O)([O-])OC[C@H]3O[C@@H](N4C=NC5=C4N=CN=C5N)[C@H](O)[C@@H]3O)[C@@H](O)[C@H]2O)C=CC1
- 3-methylbutanoate (MNXM1137662; chebi:48942), C5H9O2, charge -1, SMILES CC(C)CC(=O)[O-]
- CO2 (MNXM13; chebi:16526), CO2, charge 0, SMILES O=C=O
- H(+) (MNXM1; mnx:PROTON), H, charge 1, SMILES [H+]
- 4-methyl-2-oxopentanoate (MNXM404; chebi:17865), C6H9O3, charge -1, SMILES CC(C)CC(=O)C(=O)[O-]
- NAD(+) (MNXM8; chebi:57540), C21H26N7O14P2, charge -1, SMILES NC(=O)C1=CC=C[N+]([C@@H]2O[C@H](COP(=O)([O-])OP(=O)([O-])OC[C@H]3O[C@@H](N4C=NC5=C4N=CN=C5N)[C@H](O)[C@@H]3O)[C@@H](O)[C@H]2O)=C1
- H2O (WATER; mnx:WATER), H2O, charge 0, SMILES [H]O[H]

The same reaction in each source database:
- VMH LEU_ST: Water + Nicotinamide adenine dinucleotide + 4-methyl-2-oxopentanoate => h + Nicotinamide adenine dinucleotide - reduced + Carbon dioxide + Isovalerate, 3-Methylbutanoate
